Pathway figure: Heterologous Production of the Marine Myxobacterial Antibiotic Haliangicin and Its Unnatural Analogues Generated by Engineering of the Biochemical Pathway
Paper: Heterologous Production of the Marine Myxobacterial Antibiotic Haliangicin and Its Unnatural Analogues Generated by Engineering of the Biochemical Pathway. Yuwei Sun, et al. Sci Rep. 2016;6:22091. PMC4768178, F2

Caption: (a) Genetic organization of the haliangicin biosynthetic gene cluster (hli). (b) A proposed biosynthetic pathway for haliangicin (1). AT1 in module 2 is inactive, but no complementary trans-AT is found in hli. The dashed arrows indicate the unnatural pathways in the gene-disrupted strains of the heterologous host M. xanthus c10-11C/c7-6E. Abbreviations: ACAD, acyl-CoA dehydrogenase; ACP, acyl carrier protein; AT, acyl transferase; DH, dehydratase; ECH, enoyl-CoA hydratase; EPO, epoxidase; ER, enoyl reductase; FkbH, FkbH-like protein; HCS, HMG-CoA synthase; KR, ketoreductase; KS, ketosynthase; MβL-TE, metallo β-lactamase-type thioesterase; O-MT, O-methyltransferase; 3HCDH, 3-hydroxyacyl-CoA dehydrogenase.
